Organism: Homo sapiens

Regulation collected from pathway and interaction resources:
1. AR (Androgen receptor) regulates transcription of [this gene product] [HTRIdb; PMID 20610535]
2. FOXP3 (Forkhead box protein P3) regulates transcription of [this gene product] [HTRIdb; PMID 20554955]
3. Binding partners, no direction known: BFSP2 [HINT, HuRI; PMID 33961781]; EURL [HINT, HuRI; PMID 33961781]; FEZ1 [HINT, HPRD, IntAct; PMID 16484223, 33961781, 22354037]; FEZ2 [HINT, HuRI; PMID 16484223, 33961781]; IQCJ-SCHIP1 [HuRI, Lit-BM-17; PMID 20195357]; SCHIP1 [HINT, HuRI, IntAct, Lit-BM-17; PMID 20195357, 33961781]

Intercellular roles and location: intracellular

Target: SCOC
Identifier: Q9UIL1
Protein name: Short coiled-coil protein